putrescine biosynthesis III

1 reaction in ModelSEED biochemistry, ordered through shared intermediates.

1. L-ornithine carboxy-lyase (putrescine-forming) (rxn00470): Ornithine + H+ => CO2 + Putrescine. EC 4.1.1.17

Classes: Putrescine Biosynthesis; L-arginine Degradation; Amine and Polyamine Biosynthesis; Amine and Polyamine Degradation; Proteinogenic Amino Acid Degradation; Amino Acid Degradation; Degradation/Utilization/Assimilation

Contained in: putrescine biosynthesis IV; superpathway of polyamine biosynthesis II; superpathway of polyamine biosynthesis I; superpathway of ornithine degradation; superpathway of arginine and polyamine biosynthesis; superpathway of L-arginine and L-ornithine degradation